Automatic matches of the figure's words to Homo sapiens gene names (unchecked): MATN1, TCFL5

Caption: Proposed pathway of synthesis of Neurosporene in Microbacterium paraoxydans
Paper: Carotenoid Production by a Novel Isolate of Microbacterium paraoxydans. Swati Ojha, et al. Indian J Microbiol. 2018 Mar;58(1):118-122. PMC5801175, Fig. 2
Pathway figure: Proposed pathway of synthesis of Neurosporene in Microbacterium paraoxydans
